Arrb1-Glp1-Glp1R complex
Organism: Rattus norvegicus
Source: CORUM 5.0

Subunits:
- Arrb1
- Gcg
- Glp1r